Epoprostenol
Canis lupus familiaris, Comparative Toxicogenomics Database, MeSH D011464

Effects on cell and tissue processes:
- Epoprostenol inhibits the reaction [Norepinephrine results in increased vasoconstriction], in Femoral Artery (PMID 6382148)
- Epoprostenol inhibits the reaction [Norepinephrine results in increased vasoconstriction], in Coronary Vessels (PMID 6382148)
- Epoprostenol inhibits the reaction [Serotonin results in increased vasoconstriction], in Coronary Vessels (PMID 6382148)
- Epoprostenol inhibits the reaction [Serotonin results in increased vasoconstriction], in Femoral Artery (PMID 6382148)
